Type: protein
Organism: Homo sapiens

Curated causal relations that act on it:
- SRPK1 (SRSF protein kinase 1) up-regulates the activity of [this protein] by phosphorylation.
  Evidence (PMID 21157379; Homo sapiens): Phosphorylation by SRPK1 drives ASF from the cytosol to the nucleus. Phosphorylation of ASF by SR protein kinase 1 (SRPK1) in the cytosol results in ASF relocation to the nucleus, whereas phosphorylation of ASF by Clk and Sty releases ASF from speckles and recruits it into nascent transcripts where ASF regulates alternative splicing.

Regulated entity: ARSF
Identifier: P54793
Protein name: Arylsulfatase F